Pathway figure: STRING database–derived protein–protein interaction network constructed from the shared predicted targets of etoposide and curcumin, showing a highly interconnected network with significant enrichment (PPI enrichment p < 1
Paper: Synergistic Antitumor Effects of Etoposide and Curcumin in Ovarian Cancer Cells. Yunus Çavuş, et al. Biomedicines. 2026 Mar;14(3). PMC13023443, F11
Automatic matches of the figure's words to Homo sapiens gene names (unchecked): STAT3, AKT1, EGFR, TP53, CASP3

Caption: A STRING database–derived protein–protein interaction network constructed from the shared predicted targets of etoposide and curcumin, showing a highly interconnected network with significant enrichment (PPI enrichment p < 1.0 × 10−16). Hub genes identified by topological analysis, including p53, AKT1, CASP3, MAPK1, EGFR, STAT3, and ESR1, are highlighted in red and displayed with larger node sizes, reflecting their high degree of connectivity within the predicted network rather than confirmed functional dominance. Blue nodes represent other interacting proteins, while edges denote protein–protein interactions. This network provides a systems-level, hypothesis-generating overview of molecular pathways potentially relevant to apoptosis, cell cycle regulation, and cancer-related processes, without implying direct experimental validation or causal involvement
